Unraveling the mechanobiology of cornea: From bench side to the clinic
Unraveling the mechanobiology of cornea: From bench side to the clinic. Shu Yang, et al. Front Bioeng Biotechnol. 2022;10:953590. PMC9573972, F1

Impact of substrate stiffness. (A) Schematic representation of the main changes in substrate stiffness and their effects on the corneal epithelium. The central region is stiffer than the peripheral region in both the corneal epithelium and stroma, and the anterior stroma is stiffer than the posterior stroma. Stiffer substrates promote differentiation of limbal epithelial stem cells (LESCs), while softer substrates promote the proliferation process. (B) Substrate stiffness affects the behavior of LESCs via the YAP-dependent mechanotransduction pathway with involvement of ΔNp63 and β-catenin. (C) Substrate stiffness and chemical factors influence the behaviors of keratocytes. Softer substrates inhibit proliferation of keratocytes and migration of fibroblasts. Softer substrates also preserve the phenotype of keratocytes, while stiffer substrate promotes keratocyte–fibroblast–myofibroblast (KFM) transformation induced by transforming growth factor-β1 (TGF-β1). This stiffness-related transformation could be suppressed by histone deacetylase inhibitors, hepatocyte growth factor, and latrunculin B. Furthermore, extracellular matrix (ECM) stiffness also affects the response of fibroblasts to fibroblast growth factor (FGF) by the interplay between Rho and Rac signaling.

Text mining of the figure suggests these Homo sapiens genes: ABCG2, SOX9, BMP4, CTNNB1, MYC, RHO, TGFBI
